Loading of HLA-E with non-VL9 peptides
Targeting MHC-E as a new strategy for vaccines and immunotherapeutics. Klaus Früh, et al. Nat Rev Immunol. 2026 Jan;26(1). PMC13078113, F3

HLA-E is rapidly internalized from the cell surface by endocytosis, a process that requires the cytoplasmic tail of HLA-E. HLA-E may lose the bound VL9 peptide before, during or after endocytosis. ‘Empty’ HLA-E molecules can acquire non-VL9 peptides, which may bind to HLA-E much more weakly than does VL9. Unlike peptide loading in the endoplasmic reticulum (ER), this peptide exchange is probably not a dedicated, chaperoned process — for example, it is not dependent on the peptide transporter associated with antigen processing (TAP) — but rather is a random binding process that is supported by the stability of the peptide-binding groove of HLA-E in the absence of bound peptide. Such non-VL9–HLA-E complexes need to be recycled back to the cell surface to be recognized by HLA-E-restricted T cells. The source and processing pathway of non-VL9 peptides are not known, but this probably involves endocytic, HLA-E-containing vesicles gaining some access to cellular degradation compartments, such as autophagosomes and lysosomes (in a similar manner to peptide loading on MHC class II molecules), before being recycled back to the cell surface. It has also been proposed that Golgi-located proteases, particularly furin, might be involved in generating non-VL9 peptides. These could be intercepted during recycling of HLA-E via the trans-Golgi network (TGN). The generation of non-VL9 peptides in recycling compartments could be further exacerbated in virus-infected and bacteriainfected cells; bacterial phagosomes have been implicated in loading of HLA-E with non-VL9 peptides, and cytomegalovirus (CMV) creates a multivesicular viral assembly complex while inhibiting lysosomal degradation of autophagosomal content. MVB, multivesicular body

Automatic matches of the figure's words to Homo sapiens gene names (unchecked): HLA-E, TG, FURIN, FLNB, USO1, NXF1, SEC14L2, TAP1, TAP2, ABCB9
